ARF (ADP-ribosylation factors)
Signalling relations curated in SPIKE. Organism: Homo sapiens.
The family members encode small guanine nucleotide-binding proteins.
The group ncludes6 ARF proteins and 11 ARF-like proteins, constitute a family of the RAS superfamily

- Family with members: ARF4, ARF5, ARF6, ARF1, ARF3